ATP phosphoribosyltransferase (hisG, b2019, UniProt P60757); also called ATP-PRT, ATP-PRTase

Organism: Escherichia coli K-12 MG1655
EC: 2.4.2.17
Location: Cytoplasm
General function: Involved in ATP phosphoribosyltransferase activity
Specific function: Catalyzes the condensation of ATP and 5-phosphoribose 1- diphosphate to form N'-(5'-phosphoribosyl)-ATP (PR-ATP). Has a crucial role in the pathway because the rate of histidine biosynthesis seems to be controlled primarily by regulation of hisG enzymatic activity

Reactions
Phosphoribosyl pyrophosphate + Hydrogen ion => Pyrophosphate + Phosphoribosyl-ATP

Metabolites
Adenosine triphosphate; Hydrogen ion; Phosphoribosyl pyrophosphate; Phosphoribosyl-ATP; Pyrophosphate

Gene Ontology
Component: cell part; cytoplasm; intracellular part
Function: ATP phosphoribosyltransferase activity; binding; catalytic activity; cation binding; ion binding; magnesium ion binding; metal ion binding; transferase activity; transferase activity, transferring glycosyl groups; transferase activity, transferring pentosyl groups
Process: cellular amino acid and derivative metabolic process; cellular amino acid metabolic process; cellular metabolic process; histidine biosynthetic process; histidine family amino acid metabolic process; histidine metabolic process; metabolic process

References
PMID 9278503, PMID 3062174, PMID 16738553, PMID 9097040, PMID 8201624, PMID 4927808, PMID 11185885, PMID 14741209, PMID 4358959, PMID 6170941